References for The Cyclotide (Cyclotide) Family (TC 9.B.48)
===========================================================

Barbeta, B.L., A.T. Marshall, A.D. Gillon, D.J. Craik, and M.A. Anderson. (2008). Plant cyclotides disrupt epithelial cells in the midgut of lepidopteran larvae. Proc. Natl. Acad. Sci. USA 105: 1221-1225. 18202177
Craik, D.J., N.L. Daly, T. Bond, and C. Waine. (1999). Plant cyclotides: A unique family of cyclic and knotted proteins that defines the cyclic cystine knot structural motif. J. Mol. Biol. 294: 1327-1336. 10600388
Gruber, C.W., A.G. Elliott, D.C. Ireland, P.G. Delprete, S. Dessein, U. Göransson, M. Trabi, C.K. Wang, A.B. Kinghorn, E. Robbrecht, and D.J. Craik. (2008). Distribution and evolution of circular miniproteins in flowering plants. Plant Cell 20: 2471-2483. 18827180
Henriques, S.T., Y.H. Huang, K.J. Rosengren, H.G. Franquelim, F.A. Carvalho, A. Johnson, S. Sonza, G. Tachedjian, M.A. Castanho, N.L. Daly, and D.J. Craik. (2011). Decoding the membrane activity of the cyclotide kalata B1: the importance of phosphatidylethanolamine phospholipids and lipid organization on hemolytic and anti-HIV activities. J. Biol. Chem. 286: 24231-24241. 21576247
Huang, Y.H., M.L. Colgrave, N.L. Daly, A. Keleshian, B. Martinac, and D.J. Craik. (2009). The biological activity of the prototypic cyclotide kalata b1 is modulated by the formation of multimeric pores. J. Biol. Chem. 284: 20699-20707. 19491108
Poth, A.G., M.L. Colgrave, R.E. Lyons, N.L. Daly, and D.J. Craik. (2011). Discovery of an unusual biosynthetic origin for circular proteins in legumes. Proc. Natl. Acad. Sci. USA 108: 10127-10132. 21593408
Svangård, E., R. Burman, S. Gunasekera, H. Lövborg, J. Gullbo, and U. Göransson. (2007). Mechanism of action of cytotoxic cyclotides: cycloviolacin O2 disrupts lipid membranes. J Nat Prod 70: 643-647. 17378610
Tam, J.P., Y.A. Lu, J.L. Yang, and K.W. Chiu. (1999). An unusual structural motif of antimicrobial peptides containing end-to-end macrocycle and cystine-knot disulfides. Proc. Natl. Acad. Sci. USA 96: 8913-8918. 10430870